alpha-L-mannose (cpd23023) in ModelSEED biochemistry

formula C6H12O6, charge 0, mass 180.0; SMILES OC[C@@H]1O[C@@H](O)[C@H](O)[C@H](O)[C@H]1O; InChIKey WQZGKKKJIJFFOK-HGVZOGFYSA-N

Synonyms: alpha-L-mannopyranose

MetaCyc CPD-11613

Formed in:
- H2O [inside] + ATP [inside] + alpha-L-mannose [outside] => ADP [inside] + Phosphate [inside] + H+ [inside] + alpha-L-mannose [inside] (rxn18379, EC 3.6.3.17)
- alpha-L-mannose [outside] <=> alpha-L-mannose [inside] (rxn29401)
- H+ [outside] + alpha-L-mannose [outside] <=> H+ [inside] + alpha-L-mannose [inside] (rxn29574)